MIBiG BGC0001675: murayaquinone

Organism: Streptomyces griseoruber (NCBI taxon 1943)
Biosynthetic class: PKS
Locus: KX817190.1
Annotation: completeness unknown, quality questionable.

Compounds
murayaquinone: C19H16O5, 324.0998 Da; SMILES CCCC(=O)C1=CC2=C(C(O)=C1C)C(=O)C(=O)C1=C2C=CC=C1O; bioactivity: antibacterial; database ids npatlas:NPA016238

Genes, in cluster order
AQW35023.1 (184 aa, + strand): polyketide cyclase. domain order Polyketide_cyc2
AQW35024.1 (424 aa, + strand): cytochrome ubiquinol oxidase subunit I
AQW35025.1 (253 aa, + strand): cytochrome BD oxidase subunit II
mrqT2 (AQW35026.1; 725 aa, + strand): Transmembrane transporter. predicted role: biosynthetic, additional
mrqR3 (AQW35027.1; 644 aa, - strand): transcriptional regulator
mrqT1 (AQW35028.1; 574 aa, - strand): Multidrug MFS transporter. predicted role: transport
mrqR2 (AQW35029.1; 177 aa, + strand): MarR family transcriptional regulator. predicted role: regulatory
AQW35030.1 (404 aa, - strand): transposase
AQW35031.1 (341 aa, - strand): oxidoreductase. predicted role: biosynthetic, additional
AQW35032.1 (263 aa, - strand): N-acetyltransferase
AQW35033.1 (341 aa, - strand): ketoacyl-ACP synthase III. predicted role: biosynthetic, additional; domains fabH
AQW35034.1 (224 aa, + strand): hypothetical protein
AQW35035.1 (341 aa, + strand): oxidoreductase. predicted role: other
AQW35036.1 (531 aa, - strand): copper oxidase
AQW35037.1 (143 aa, - strand): hypothetical protein
AQW35038.1 (259 aa, + strand): regulatory protein. predicted role: regulatory
AQW35039.1 (196 aa, - strand): dTDP-4-dehydrorhamnose 3,5-epimerase. predicted role: biosynthetic, additional; domains dTDP_sugar_isom
AQW35040.1 (355 aa, - strand): glucose-1-phosphate thymidylyltransferase. predicted role: biosynthetic, additional; domains NTP_transf_3
AQW35041.1 (378 aa, + strand): glycosyltransferase. predicted role: biosynthetic, additional; domains MGT
AQW35042.1 (327 aa, + strand): dTDP-glucose 4,6-dehydratase. predicted role: biosynthetic, additional; domain order NAD_binding_4
AQW35043.1 (294 aa, + strand): dTDP-4-dehydrorhamnose reductase. predicted role: biosynthetic, additional; domain order NAD_binding_4
AQW35044.1 (424 aa, + strand): SAM-dependent methyltransferase
AQW35045.1 (348 aa, + strand): 3-oxoacyl-ACP synthase. predicted role: biosynthetic, additional; domains fabH
AQW35046.1 (333 aa, - strand): beta-ketoacyl synthase III. predicted role: biosynthetic, additional; domains fabH
AQW35047.1 (576 aa, - strand): Acyl-CoA synthetase. predicted role: biosynthetic, additional; domain order CAL_domain
AQW35048.1 (678 aa, - strand): phenazine biosynthesis protein PhzE. predicted role: biosynthetic, additional
AQW35049.1 (242 aa, - strand): phenazine biosynthesis protein PhzD. predicted role: biosynthetic, additional
AQW35050.1 (260 aa, - strand): 2,3-dihydroxybenzoate-2,3-dehydrogenase. predicted role: biosynthetic, additional; domain order PKS_KR
AQW35051.1 (390 aa, - strand): phospho-2-dehydro-3-deoxyheptonate aldolase
AQW35052.1 (526 aa, - strand): carboxylesterase
AQW35053.1 (294 aa, + strand): acetyltransferase
AQW35054.1 (525 aa, + strand): long-chain acyl-CoA synthetase. predicted role: biosynthetic, additional; domain order AMP-binding
mrqO8 (AQW35055.1; 471 aa, + strand): bifunctional monooxygenase-dehydratase. predicted role: biosynthetic, additional
mrqR1 (AQW35056.1; 266 aa, - strand): regulatory protein. predicted role: regulatory
mrqM (AQW35057.1; 245 aa, + strand): 3-oxoacyl-ACP reductase. predicted role: biosynthetic, additional; domain order PKS_KR
mrqA (AQW35058.1; 417 aa, + strand): KS. predicted role: biosynthetic; domain order PKS_KS(Iterative-KS)
mrqB (AQW35059.1; 414 aa, + strand): chain length factor. predicted role: biosynthetic; domain order PKS_KS(Modular-KS)
mrqC (AQW35060.1; 87 aa, + strand): acyl carrier protein. predicted role: biosynthetic, additional; domain order ACP
mrqO1 (AQW35061.1; 308 aa, + strand): oxidoreductase. predicted role: biosynthetic, additional; domain order PKS_ER
mrqD (AQW35062.1; 319 aa, + strand): second ring cyclase. predicted role: biosynthetic, additional
mrqE (AQW35063.1; 317 aa, - strand): cyclase. predicted role: biosynthetic, additional; domain order Polyketide_cyc2 - Polyketide_cyc2
mrqF (AQW35064.1; 262 aa, - strand): Polyketide C-9 ketoreductase. predicted role: biosynthetic, additional; domain order PKS_KR
mrqO2 (AQW35065.1; 172 aa, - strand): flavin reductase. predicted role: biosynthetic, additional
mrqG (AQW35066.1; 356 aa, + strand): hypothetical protein. predicted role: biosynthetic, additional; domains APH
mrqO3 (AQW35067.1; 489 aa, + strand): oxidase
mrqO4 (AQW35068.1; 351 aa, - strand): oxidase. predicted role: other
mrqH (AQW35069.1; 256 aa, - strand): ketoreductase. predicted role: biosynthetic, additional; domains adh_short_C2
mrqI (AQW35070.1; 153 aa, - strand): hypothetical protein. predicted role: biosynthetic, additional; domains PF07366
mrqJ (AQW35071.1; 177 aa, - strand): cyclase
mrqK (AQW35072.1; 154 aa, - strand): hypothetical protein
mrqO5 (AQW35073.1; 103 aa, - strand): oxygenase
mrqO6 (AQW35074.1; 532 aa, + strand): FAD-binding monooxygenase. predicted role: biosynthetic, additional
mrqO7 (AQW35075.1; 287 aa, + strand): NAD(P)-dependent oxidoreductase. predicted role: other
mrqL (AQW35076.1; 216 aa, - strand): hypothetical protein
AQW35077.1 (503 aa, - strand): MFS transporter. predicted role: transport
AQW35078.1 (227 aa, + strand): TetR family transcriptional regulator. predicted role: regulatory
AQW35079.1 (404 aa, + strand): two-component sensor histidine kinase. predicted role: regulatory
AQW35080.1 (226 aa, + strand): two-component response regulator. predicted role: regulatory

References: PMID 28712746